MNXR168374: reaction in the MetaNetX namespace

Reaction: 3-oxooctadecanoyl-[ACP] (MNXM1091263) + CO2 (MNXM13) + CoA (MNXM727276) = hexadecanoyl-CoA (MNXM1106160) + carboxyacetyl-[acyl-carrier protein] (MNXM731937)
Not balanced or not checked.
Compounds:
- 3-oxooctadecanoyl-[ACP] (MNXM1091263; rheaG:9653)
- CO2 (MNXM13; chebi:16526), CO2, charge 0, SMILES O=C=O
- CoA (MNXM727276; chebi:57287), C21H32N7O16P3S, charge -4, SMILES CC(C)(COP(=O)([O-])OP(=O)([O-])OC[C@H]1O[C@@H](N2C=NC3=C2N=CN=C3N)[C@H](O)[C@@H]1OP(=O)([O-])[O-])[C@@H](O)C(=O)NCCC(=O)NCCS
- hexadecanoyl-CoA (MNXM1106160; chebi:57379), C37H62N7O17P3S, charge -4, SMILES CCCCCCCCCCCCCCCC(=O)SCCNC(=O)CCNC(=O)[C@H](O)C(C)(C)COP(=O)([O-])OP(=O)([O-])OC[C@H]1O[C@@H](N2C=NC3=C2N=CN=C3N)[C@H](O)[C@@H]1OP(=O)([O-])[O-]
- carboxyacetyl-[acyl-carrier protein] (MNXM731937; chebi:17330), C3H3O3S*, charge 0, SMILES [*]SC(=O)CC(=O)O

The same reaction in each source database:
- Rhea 43648: malonyl-[ACP] + hexadecanoyl-CoA + H(+) = 3-oxooctadecanoyl-[ACP] + CO2 + CoA
